Organism: Homo sapiens

Receptors in cell-cell communication lists:
CXCR6 (C-X-C chemokine receptor type 6): listed by Kirouac 2010

Ligand: CXCL16 (SR-PSOX)